CMP-N-glycoloylneuraminate
KEGG compound C03691
Also called: CMP-N-glycolylneuraminate; CMP-Neu5Gc

Properties
- Formula: C20H31N4O17P
- Exact mass: 630.1422
- Mol weight: 630.45

Reactions
- CMP-N-acetylneuraminate + 2 Ferrocytochrome b5 + Oxygen + 2 H+ <=> CMP-N-glycoloylneuraminate + 2 Ferricytochrome b5 + H2O (R01115, EC 1.14.18.2)
- CTP + N-Glycoloyl-neuraminate <=> Diphosphate + CMP-N-glycoloylneuraminate (R04215, EC 2.7.7.43)
- CMP-N-glycoloylneuraminate <=> Glycolipid (R04289)

Pathways
- O-Antigen nucleotide sugar biosynthesis (map00541)
- Metabolic pathways (map01100)
- Biosynthesis of nucleotide sugars (map01250)

Modules
- CMP-Neu5Ac/Neu5Gc biosynthesis, animals, UDP-GlcNAc => CMP-Neu5Ac => CMP-Neu5Gc (M00955)

Classification
- Nucleotide sugars [br08020.html] > Monosaccharides vs nucleotides

Cross-references
- PubChem: 6465
- ChEBI: 18098 184650
- J-GLOBAL: J891.254H
